4-fluoro-N-methylaniline
Rattus norvegicus, Comparative Toxicogenomics Database, MeSH C081015

Interactions in context:
- [FMO1 protein co-treated with NADP] results in increased metabolism of 4-fluoro-N-methylaniline (PMID 20369854)
- [[FMO1 protein co-treated with NADP] results in increased metabolism of 4-fluoro-N-methylaniline] which results in increased chemical synthesis of N-methyl-4-aminophenol (PMID 20369854)
- Methimazole inhibits the reaction [[[FMO1 protein co-treated with NADP] results in increased metabolism of 4-fluoro-N-methylaniline] which results in increased chemical synthesis of N-methyl-4-aminophenol] (PMID 20369854)
